1-deoxy-D-xylulose 5-phosphate biosynthesis in Rhodospirillum centenum (strain ATCC 51521 / SW)

Class: Metabolic intermediate biosynthesis

Sub-pathway: 1-deoxy-D-xylulose 5-phosphate from D-glyceraldehyde 3-phosphate and pyruvate
Step 1 of 1: 1-deoxy-D-xylulose-5-phosphate synthase, gene dxs (RC1_0565), UniProt B6IRB5, EC 2.2.1.7
  D-glyceraldehyde 3-phosphate + pyruvate + H(+) = 1-deoxy-D-xylulose 5-phosphate + CO2 [RHEA:12605]
  Cofactors: Mg(2+), thiamine diphosphate
  Evidence for the pathway: by sequence model
